A human signalling or metabolic network element (an asterisk marks a variant)

Definition
Progesterone -- CYP17A1 >> CYP21A2 >> CYP11B1/2 -> Cortisol -- HSD11B2 -> Cortisone

Steps
1) Progesterone is converted or moved to Cortisol by CYP17A1, then CYP21A2, then CYP11B1/2 (CYP11B1, CYP11B2).
2) Cortisol is converted or moved to Cortisone by HSD11B2.

Metabolites
Progesterone (C00410)
Cortisol (C00735)
Cortisone (C00762)

Genes
CYP17A1; cytochrome P450 family 17 subfamily A member 1 (GeneID 1586)
CYP21A2; cytochrome P450 family 21 subfamily A member 2 (GeneID 1589)
CYP11B1; cytochrome P450 family 11 subfamily B member 1 (GeneID 1584)
CYP11B2; cytochrome P450 family 11 subfamily B member 2 (GeneID 1585)
HSD11B2; hydroxysteroid 11-beta dehydrogenase 2 (GeneID 3291)

This network is Steroid hormone biosynthesis, progesterone to cortisol/cortisone.
KEGG network element N00338, Homo sapiens
Type: Reference

Network maps
Steroid hormone biosynthesis (nt06019)

Pathways
Steroid hormone biosynthesis (hsa00140)
